Drug: Phenylmercuric acetate (NF)
KEGG drug D05464

[Properties]
* Formula: C8H8HgO2
* Exact mass: 338.0231
* Mol weight: 336.74

[Efficacy]
* Pharmaceutic aid (antimicrobial preservative)

[Comment]
* Same as: C11151

[Cross-references]
* CAS: 62-38-4
* PubChem: 47207133
* ChEBI: 27684
* NIKKAJI: J2.347G
